MNXR134487: reaction in the MetaNetX namespace

Reaction: hexanedioate (MNXM2800) + NADPH (MNXM738702) = NADP(+) (MNXM5) + phenyl acetate (MNXM737266) + H2O (WATER)
Not balanced or not checked.

The same reaction in each source database:
- ModelSEED rxn03349: H2O + NADP + PACT = NADPH + Adipate
